Relations between molecules in a Homo sapiens pathway from Biofactoid.
These relations were computed from reaction records, so a cited paper may support only one of the underlying steps.

PROK2 interacts with PROKR2.

Genes (2): PROK2, PROKR2

Pathway: Anosmin 1 N-terminal domains modulate prokineticin receptor 2 activation by prokineticin 2.